APH1A: pathway-derived functional interactions
Reactome functional interaction network. Organism: Homo sapiens.

APH1A acts on [activation, catalysis] NOTCH1, NOTCH2, NOTCH3, NOTCH4, TRAF6.
APH1A acts on [activation] CNTN1, CNTN6, CTNNB1, DLL1, DLL4, DNER, DTX1, FBXW11, SDC3, SORT1, ZNF274.
APH1A acts on [catalysis] APP, EPHB1, EPHB2, EPHB3, EPHB4, EPHB6, ERBB4, ITGB3BP, NGF, NGFR, TGFBR3, YBX1.
APH1A is functionally linked, without direction, to [same complex] APH1B, NCSTN, PSEN1, PSEN2, PSENEN.